Regulator: NR4A3
Type: protein
Organism: Homo sapiens
Identifier: Q92570
Protein name: Nuclear receptor subfamily 4 group A member 3

Targets:
- NR4A3 up-regulates Apoptosis (phenotype) (indirect). PMID 30455429
- NR4A3 down-regulates Proliferation (phenotype) (indirect). PMID 30455429
- NR4A3 down-regulates the activity of BCL2 by binding. PMID 30455429
- NR4A3 increases the expression of BAX by transcriptional regulation. PMID 30455429
- NR4A3 increases the expression of BBC3 by transcriptional regulation. PMID 30455429